Two separate GA13 Switch Region signaling pathways
Gα13 Switch Region 2 Binds to the Talin Head Domain and Activates αIIbβ3 Integrin in Human Platelets. Subhashini Srinivasan, et al. J Biol Chem. 2015 Oct 9;290(41):25129-25139. PMC4599016, F5

A model for two separate Gα13 Switch Region signaling pathways. G13SR1 is a classical receptor-coupled signal transduction pathway where agonist interaction with a surface membrane GPCR leads to G13SR1 activation and subsequent downstream signaling events, e.g. calcium mobilization, RhoA and Src activation, etc. In contrast, signaling through G13SR2 is not directly GPCR-dependent, but rather calcium-dependent. In this case, elevation of intraplatelet calcium promotes the recruitment of talin by the CalDAG-GEF/Rap1/RIAM pathway, binding of G13SR2 to whole talin, cleavage of the talin rod domain, binding of the Gα13-talin head complex to the cytoplasmic tail of β3 integrin, and dissociation of Gα13 from the talin head complex. Because of these significant differences in signaling mechanisms, selective inhibition of G13SR1 and G13SR2 signaling produces markedly different effects on human platelet function. Thus, inhibition of G13SR1 signaling only blocks PAR1-mediated platelet aggregation, whereas inhibition of G13SR2 signaling blocks aggregation in response to all platelet agonists.

Automatic matches of the figure's words to Homo sapiens gene names (unchecked): RHOA, SRI, TPR, TRAP1
